MNXR187864: reaction in the MetaNetX namespace

Reaction: diphosphate + a jasmonyl-L-amino acid + AMP = ATP + L-Amino-Acids + a jasmonate
Not balanced or not checked.
Compounds:
- diphosphate (MNXM11; chebi:33019), HO7P2, charge -3, SMILES [H]OP(=O)([O-])OP(=O)([O-])[O-]
- a jasmonyl-L-amino acid (MNXM491475; chebi:136183), C14H19NO4*, charge -1, SMILES [*][C@H](NC(=O)CC1CCC(=O)C1C/C=C\CC)C(=O)[O-]
- AMP (MNXM728294; chebi:456215), C10H12N5O7P, charge -2, SMILES NC1=NC=NC2=C1N=CN2[C@@H]1O[C@H](COP(=O)([O-])[O-])[C@@H](O)[C@H]1O
- ATP (MNXM3; chebi:30616), C10H12N5O13P3, charge -4, SMILES NC1=NC=NC2=C1N=CN2[C@@H]1O[C@H](COP(=O)([O-])OP(=O)([O-])OP(=O)([O-])[O-])[C@@H](O)[C@H]1O
- L-Amino-Acids (MNXM527727; seedM:cpd27352), C2H4NO2*, charge 0, SMILES [*][C@H]([NH3+])C(=O)[O-]
- a jasmonate (MNXM733251; chebi:136184), C12H17O3, charge -1, SMILES CC/C=C\CC1C(=O)CCC1CC(=O)[O-]

The same reaction in each source database:
- ModelSEED rxn48210: ATP + Jasmonic-Acids + L-Amino-Acids = PPi + AMP + 2 H+ + Jasmonoyl-Amino-Acid-Conjugates
